# TRAP complex 2

Organism: Homo sapiens

## Subunits
Cyclin-C (CCNC, UniProt P24863). Component of the Mediator complex, a coactivator involved in regulated gene transcription of nearly all RNA polymerase II-dependent genes. Mediator functions as a bridge to convey information from gene-specific regulatory proteins to the basal RNA polymerase II transcription machinery. Mediator is recruited to promoters by direct interactions with regulatory proteins and serves as a scaffold for the assembly of a functional preinitiation complex with RNA polymerase II and the general transcription factors. Binds to and activates cyclin-dependent kinase CDK8 that phosphorylates the CTD (C-terminal domain) of the large subunit of RNA polymerase II (RNAp II), which may inhibit the formation of a transcription initiation complex.
Mediator of RNA polymerase II transcription subunit 1 (MED1, UniProt Q15648). Component of the Mediator complex, a coactivator involved in the regulated transcription of nearly all RNA polymerase II-dependent genes. Mediator functions as a bridge to convey information from gene-specific regulatory proteins to the basal RNA polymerase II transcription machinery. Mediator is recruited to promoters by direct interactions with regulatory proteins and serves as a scaffold for the assembly of a functional preinitiation complex with RNA polymerase II and the general transcription factors.
Mediator of RNA polymerase II transcription subunit 10 (MED10, UniProt Q9BTT4). Component of the Mediator complex, a coactivator involved in the regulated transcription of nearly all RNA polymerase II-dependent genes. Mediator functions as a bridge to convey information from gene-specific regulatory proteins to the basal RNA polymerase II transcription machinery. Mediator is recruited to promoters by direct interactions with regulatory proteins and serves as a scaffold for the assembly of a functional preinitiation complex with RNA polymerase II and the general transcription factors.
Mediator of RNA polymerase II transcription subunit 12 (MED12, UniProt Q93074). Component of the Mediator complex, a coactivator involved in the regulated transcription of nearly all RNA polymerase II-dependent genes. Mediator functions as a bridge to convey information from gene-specific regulatory proteins to the basal RNA polymerase II transcription machinery. Mediator is recruited to promoters by direct interactions with regulatory proteins and serves as a scaffold for the assembly of a functional preinitiation complex with RNA polymerase II and the general transcription factors. This subunit may specifically regulate transcription of targets of the Wnt signaling pathway and SHH signaling pathway.
Mediator of RNA polymerase II transcription subunit 13 (MED13, UniProt Q9UHV7). Component of the Mediator complex, a coactivator involved in the regulated transcription of nearly all RNA polymerase II-dependent genes. Mediator functions as a bridge to convey information from gene-specific regulatory proteins to the basal RNA polymerase II transcription machinery. Mediator is recruited to promoters by direct interactions with regulatory proteins and serves as a scaffold for the assembly of a functional preinitiation complex with RNA polymerase II and the general transcription factors.
Mediator of RNA polymerase II transcription subunit 14 (MED14, UniProt O60244). Component of the Mediator complex, a coactivator involved in the regulated transcription of nearly all RNA polymerase II-dependent genes. Mediator functions as a bridge to convey information from gene-specific regulatory proteins to the basal RNA polymerase II transcription machinery. Mediator is recruited to promoters by direct interactions with regulatory proteins and serves as a scaffold for the assembly of a functional preinitiation complex with RNA polymerase II and the general transcription factors.
Mediator of RNA polymerase II transcription subunit 16 (MED16, UniProt Q9Y2X0). Component of the Mediator complex, a coactivator involved in the regulated transcription of nearly all RNA polymerase II-dependent genes. Mediator functions as a bridge to convey information from gene-specific regulatory proteins to the basal RNA polymerase II transcription machinery. Mediator is recruited to promoters by direct interactions with regulatory proteins and serves as a scaffold for the assembly of a functional preinitiation complex with RNA polymerase II and the general transcription factors.
Mediator of RNA polymerase II transcription subunit 17 (MED17, UniProt Q9NVC6). Component of the Mediator complex, a coactivator involved in the regulated transcription of nearly all RNA polymerase II-dependent genes. Mediator functions as a bridge to convey information from gene-specific regulatory proteins to the basal RNA polymerase II transcription machinery. Mediator is recruited to promoters by direct interactions with regulatory proteins and serves as a scaffold for the assembly of a functional preinitiation complex with RNA polymerase II and the general transcription factors.
Mediator of RNA polymerase II transcription subunit 21 (MED21, UniProt Q13503). Component of the Mediator complex, a coactivator involved in the regulated transcription of nearly all RNA polymerase II-dependent genes. Mediator functions as a bridge to convey information from gene-specific regulatory proteins to the basal RNA polymerase II transcription machinery. Mediator is recruited to promoters by direct interactions with regulatory proteins and serves as a scaffold for the assembly of a functional preinitiation complex with RNA polymerase II and the general transcription factors.
Mediator of RNA polymerase II transcription subunit 24 (MED24, UniProt O75448). Component of the Mediator complex, a coactivator involved in the regulated transcription of nearly all RNA polymerase II-dependent genes. Mediator functions as a bridge to convey information from gene-specific regulatory proteins to the basal RNA polymerase II transcription machinery. Mediator is recruited to promoters by direct interactions with regulatory proteins and serves as a scaffold for the assembly of a functional preinitiation complex with RNA polymerase II and the general transcription factors.
Mediator of RNA polymerase II transcription subunit 27 (MED27, UniProt Q6P2C8). Component of the Mediator complex, a coactivator involved in the regulated transcription of nearly all RNA polymerase II-dependent genes. Mediator functions as a bridge to convey information from gene-specific regulatory proteins to the basal RNA polymerase II transcription machinery. Mediator is recruited to promoters by direct interactions with regulatory proteins and serves as a scaffold for the assembly of a functional preinitiation complex with RNA polymerase II and the general transcription factors.
Mediator of RNA polymerase II transcription subunit 31 (MED31, UniProt Q9Y3C7). Component of the Mediator complex, a coactivator involved in the regulated transcription of nearly all RNA polymerase II-dependent genes. Mediator functions as a bridge to convey information from gene-specific regulatory proteins to the basal RNA polymerase II transcription machinery. Mediator is recruited to promoters by direct interactions with regulatory proteins and serves as a scaffold for the assembly of a functional preinitiation complex with RNA polymerase II and the general transcription factors.
Mediator of RNA polymerase II transcription subunit 4 (MED4, UniProt Q9NPJ6). Component of the Mediator complex, a coactivator involved in the regulated transcription of nearly all RNA polymerase II-dependent genes. Mediator functions as a bridge to convey information from gene-specific regulatory proteins to the basal RNA polymerase II transcription machinery. Mediator is recruited to promoters by direct interactions with regulatory proteins and serves as a scaffold for the assembly of a functional preinitiation complex with RNA polymerase II and the general transcription factors.
Mediator of RNA polymerase II transcription subunit 6 (MED6, UniProt O75586). Component of the Mediator complex, a coactivator involved in the regulated transcription of nearly all RNA polymerase II-dependent genes. Mediator functions as a bridge to convey information from gene-specific regulatory proteins to the basal RNA polymerase II transcription machinery. Mediator is recruited to promoters by direct interactions with regulatory proteins and serves as a scaffold for the assembly of a functional preinitiation complex with RNA polymerase II and the general transcription factors.
Thyroid hormone receptor alpha (THRA, UniProt P10827). Nuclear hormone receptor. High affinity receptor for triiodothyronine
Thyroid hormone receptor-associated protein 3 (THRAP3, UniProt Q9Y2W1). Involved in pre-mRNA splicing. Remains associated with spliced mRNA after splicing which probably involves interactions with the exon junction complex (EJC). Can trigger mRNA decay which seems to be independent of nonsense-mediated decay involving premature stop codons (PTC) recognition. May be involved in nuclear mRNA decay. Involved in regulation of signal-induced alternative splicing. During splicing of PTPRC/CD45 is proposed to sequester phosphorylated SFPQ from PTPRC/CD45 pre-mRNA in resting T-cells. Involved in cyclin-D1/CCND1 mRNA stability probably by acting as component of the SNARP complex which associates with both the 3'end of the CCND1 gene and its mRNA. Involved in response to DNA damage. Is excluced from DNA damage sites in a manner that parallels transcription inhibition; the function may involve the SNARP complex. Initially thought to play a role in transcriptional coactivation through its association with the TRAP complex; however, it is not regarded as a stable Mediator complex subunit. Cooperatively with HELZ2, enhances the transcriptional activation mediated by PPARG, maybe through the stabilization of the PPARG binding to DNA in presence of ligand. May play a role in the terminal stage of adipocyte differentiation. Plays a role in the positive regulation of the circadian clock. Acts as a coactivator of the CLOCK-ARNTL/BMAL1 heterodimer and promotes its transcriptional activator activity and binding to circadian target genes (PubMed:24043798).